Curated chemical-gene interactions, Comparative Toxicogenomics Database
Organism: Mus musculus

Effects on cell and tissue processes:
- the compound results in decreased viral life cycle (PMID 24590073)

Compound: galidesivir (MeSH C517546)
